Organism: Homo sapiens
Source: HPMR, subsubclass

Members (5):
GPR52, HRH1, HRH2, HRH3, HRH4

Category: Histamine